Complex: 1,3-beta-D-glucan synthase complex, FKS3-RHO1 variant
Organism: Saccharomyces cerevisiae S288C
Complex Portal accession: CPX-3028

Synthesizes 1,3-beta-glucan, a major structural component of the yeast cell wall and of the yeast spore wall. FKS3 variant is responsible for normal spore wall assembly.

Gene Ontology: (1->3)-beta-D-glucan biosynthetic process (GO:0006075); 1,3-beta-D-glucan synthase complex (GO:0000148); ascospore wall assembly (GO:0030476); 1,3-beta-D-glucan synthase activity (GO:0003843); spore wall (GO:0031160)

Components:
- RHO1 (GTP-binding protein RHO1, UniProt P06780)
- FKS3 (1,3-beta-glucan synthase component FKS3, UniProt Q04952)

EC: 2.4.1.34
Rhea reactions: RHEA:21476
Evidence: biological system reconstruction evidence based on paralogy evidence used in manual assertion (ECO:0005546)
References: PMID 17158736, PMID 8602515